Metabolism of Cofactors and Vitamins:Ubiquinone and other terpenoid-quinone biosynthesis in an organism that the file does not name
Subsystem of OptFlux repository model iCY1106, a genome-scale metabolic model of an organism that the file does not name. It holds 11 reactions and 7 genes.

1. hexaprenyl-diphosphate synthase (MAL0798), EC 2.5.1.82, 2.5.1.83
   geranylgeranyl diphosphate + 2 isopentenyl diphosphate -> 2 diphosphate + all-trans-Hexaprenyl diphosphate  (cytoplasm)
   Genes: MA-213-299

2. Hydroxybenzoate octaprenyltransferase, mitochondrial (MAL0797), EC 2.5.1.-
   H+ + all-trans-Hexaprenyl diphosphate + 4-hydroxybenzoate -> diphosphate + 3-Hexaprenyl-4-hydroxybenzoate  (cytoplasm)
   Genes: MA-189-394

3. no ec (MAL0800)
   oxygen + 2 3-Hexaprenyl-4-hydroxybenzoate -> 2 3-Hexaprenyl-4,5-dihydroxybenzoate  (mitochondrion)

4. dihydroxyhexaprenylbenzoate methyltransferase (MAL0801), EC 2.1.1.114
   s-adenosyl-l-methionine + 3-Hexaprenyl-4,5-dihydroxybenzoate -> H+ + s-adenosyl-l-homocysteine + 3-Hexaprenyl-4-hydroxy-5-methoxybenzoate  (mitochondrion)
   Genes: MA-153-81

5. 3-demethylubiquinone-9 3-methyltransferase (MAL0802)
   H+ + 3-Hexaprenyl-4-hydroxy-5-methoxybenzoate -> CO2 + 2-Hexaprenyl-6-methoxyphenol  (mitochondrion)

6. 2-octaprenyl-6-methoxyphenol hydroxylase (MAL0803), EC 1.14.13.-
   NADPH + oxygen + 2-Hexaprenyl-6-methoxyphenol -> NADP+ + H+ + H2O + 2-hexaprenyl-6-methoxy-1,4-benzoquinone  (mitochondrion)
   Genes: MA-297-182

7. ubiquinone biosynthesis methyltransferase (MAL0804), EC 2.1.1.201
   s-adenosyl-l-methionine + 2-hexaprenyl-6-methoxy-1,4-benzoquinone -> H+ + s-adenosyl-l-homocysteine + 2-Hexaprenyl-3-methyl-6-methoxy-1,4-benzoquinone  (mitochondrion)
   Genes: MA-297-226

8. ubiquinone biosynthesis monooxygenase Coq7 (MAL0805), EC 1.14.13.-
   NADPH + H+ + oxygen + 2-Hexaprenyl-3-methyl-6-methoxy-1,4-benzoquinone -> NADP+ + H2O + 2-Hexaprenyl-3-methyl-5-hydroxy-6-methoxy-1,4-benzoquinone  (mitochondrion)
   Genes: MA-072-87

9. hexaprenylbenzoate methyltransferase (MAL0799), EC 2.1.1.114
   s-adenosyl-l-methionine + 2-Hexaprenyl-3-methyl-5-hydroxy-6-methoxy-1,4-benzoquinone -> H+ + 2 ubiquinone + s-adenosyl-l-homocysteine  (mitochondrion)
   Genes: MA-153-81

10. 4-hydroxybenzoate hexaprenyltransferase (MAL0811), EC 2.5.1.-
   4-hydroxybenzoate + 2-Octaprenylphenol -> diphosphate + H+ + 4-Hydroxy-3-octaprenylbenzoate  (mitochondrion)
   Genes: MA-184-312

11. homogenitisate phytyltransferase (MAL0812), EC 2.5.1.-
   H+ + homogentisate + phytyl diphosphate -> diphosphate + CO2 + 2-Methyl-6-phytylquinol  (mitochondrion)
   Genes: MA-184-312

Genes: MA-189-394, MA-213-299, MA-153-81, MA-297-182, MA-297-226, MA-072-87, MA-184-312